Candidate Homo sapiens genes, from OCR of the figure and alias matching: CDC42, FAR1, CDK1

Caption: Molecular interactions during pheromone induced cell polarization. (A) Polarized growth is initiated toward the activated pheromone receptor through a complex signaling network. Cdc24 accumulates in the region of activated pheromone receptor (Gβγ) through interactions with the adaptor protein, Far1. The scaffold protein of the MAPK pathway, Ste5, binds both to Gβγ and Bem1, whereas Bem1 binds to Far1, further linking Cdc24 and Cdc42 to this site. Activation of Ste20, an upstream member of the MAPK pathway, is dependent on Cdc42, ensuring that MAPK activation and accumulation of Cdc42 occur at the same location. Activation of the kinase Fus3 plays a role in formin activation, which leads to an increase in nucleation of actin cables and possibly increased local transport of pheromone receptor and growth machinery. (B) Far1 plays a key role in determining if Cdc24 will localize to the presumptive bud site or the site of accumulated pheromone receptor. In cells undergoing pheromone response, a Far1-Cdc24 complex is exported from the nucleus. In the cytosol, Far1 plays a role in inhibition of CDK1, contributing to cell cycle arrest, whereas the Far1-Cdc24 complex localizes to the site of accumulation of pheromone receptor. In budding cells, Cdc24 is exported from the nucleus while Far1 undergoes proteolysis triggered by CDK1 phosphorylation. Cdc24 then reaches the plasma membrane likely because of interactions with Rsr1 and/or Bem1.
Paper: Symmetry Breaking in the Life Cycle of the Budding Yeast. Brian D. Slaughter, et al. Cold Spring Harb Perspect Biol. 2009 Sep;1(3):a003384. PMC2773630, F6
Pathway figure: Molecular interactions during pheromone induced cell polarization
